Relations of Homo sapiens MECP2 in Comparative Toxicogenomics Database, through Pathway Commons
This database curates links between chemicals and genes. Its gene-to-gene pairs are inferred by rule, often only because both genes are linked to the same chemical, so the cited papers may not show a direct effect.

MECP2 changes the state of CYP1B1 [PMID 32147640].
MECP2 controls expression of CYP1B1 [PMID 32147640]; MIR132 [PMID 20711185]; MIR212 [PMID 20711185].
MECP2 has its expression controlled by NOG [PMID 27188386].
MECP2 has its state changed by ABCB1 [PMID 25728017, 28903495]; AHCY [PMID 17698632, 18487201]; ALAD [PMID 16341691, 19515364, 20510440, 28903495, 30025905, 30081045]; ALDH2 [PMID 28212632, 28903495]; BACH1 [PMID 28903495, 36096218]; DDC [PMID 11445284, 17698632]; GCLM [PMID 25728017, 28903495]; GH1 [PMID 17311540, 17324600, 17698632]; GSTT1 [PMID 25728017, 28903495]; HECTD4 [PMID 28212632, 28903495]; MT2A [PMID 22005883, 28903495]; MTHFR [PMID 7647779, 17698632, 19646848]; MYL2 [PMID 28212632, 28903495]; OGA; SLC11A2 [PMID 25483413, 28903495]; SLC16A1 [PMID 17698632, 19023563]; SLC28A1 [PMID 17698632, 19139132]; SLC4A7 [PMID 17687451, 28903495]; STIM1 [PMID 24953315, 28903495]; TRPC1 [PMID 24953315, 28903495]; VDR [PMID 19515364, 20692022, 23433214, 28903495].
MECP2 is affected by 17beta-estradiol [PMID 22952798]; 4,4'-sulfonyldiphenol [PMID 31945527]; 4-phenylbutyric acid; 5-aza-2'-deoxycytidine [PMID 17891453]; 5-azacytidine [PMID 17698632]; Aflatoxin B2 alpha [PMID 30157460]; CGP 52608 [PMID 28238834]; Delta(9)-tetrahydrocannabinol [PMID 29691375]; FR900359 [PMID 37730182]; Resveratrol [PMID 23593078]; acrolein [PMID 32699268]; aflatoxin B1 [PMID 27153756, 30157460]; alpha-pinene [PMID 32699268]; aristolochic acid A [PMID 33212167]; benzene [PMID 19162166]; benzo[a]pyrene [PMID 27901495, 30157460]; benzo[e]pyrene [PMID 30157460]; bisphenol A [PMID 23440186, 34186270]; butanal [PMID 26079696]; copper(II) sulfate [PMID 19549813]; coumarin [PMID 35688186]; curcumin [PMID 23593078]; dicrotophos [PMID 28302478]; dorsomorphin [PMID 27188386]; doxorubicin [PMID 29803840].
MECP2 is affected by enzyme inhibitor [PMID 23301498]; genistein [PMID 15256057, 23593078]; guggulsterone [PMID 23593078]; homocysteine [PMID 17698632]; lead(0) [PMID 22272629, 27239543, 28903495]; melittin [PMID 26189965]; methapyrilene [PMID 30157460]; ozone [PMID 32699268, 35430440]; sodium arsenite [PMID 22952798]; tert-butyl hydroperoxide [PMID 15336504]; trichostatin A [PMID 17698632, 17891453]; triclosan [PMID 26970259]; valproic acid [PMID 23179753, 25979313, 26272509, 27188386, 28001369, 29154799 and 1 more]; volatile organic compound [PMID 32699268]; withaferin A [PMID 23593078]; zebularine [PMID 19459041].
MECP2 is in a complex with CCNA1; MIR152; RORA; SLC12A5.